Reaction: diphosphate + cannabinerolate = neryl diphosphate + olivetolate
Mass and charge balanced.
Compounds:
- diphosphate (MNXM11; chebi:33019), HO7P2, charge -3, SMILES [H]OP(=O)([O-])OP(=O)([O-])[O-]
- cannabinerolate (MNXM8367; chebi:66961), C22H31O4, charge -1, SMILES CCCCCC1=CC(O)=C(C/C=C(/C)CCC=C(C)C)C(O)=C1C(=O)[O-]
- neryl diphosphate (MNXM1580; chebi:57665), C10H17O7P2, charge -3, SMILES CC(C)=CCC/C(C)=C\COP(=O)([O-])OP(=O)([O-])[O-]
- olivetolate (MNXM7610; chebi:66950), C12H15O4, charge -1, SMILES CCCCCC1=C(C(=O)[O-])C(O)=CC(O)=C1

The same reaction in each source database:
- MetaCyc: olivetolate + neryl diphosphate = cannabinerolate + diphosphate
- Rhea: olivetolate + neryl diphosphate = cannabinerolate + diphosphate
- ModelSEED: Neryl diphosphate + 2,4-dihydroxy-6-pentylbenzoic acid = PPi + H+ + CBNRA

Names: RXN-7860.c
EC numbers: 2.5.1; 2.5.1.-
Source identifiers: MetaCyc RXN-7860, Rhea 34131, ModelSEED rxn24485
MetaNetX MNXR122065
